MNXR194834: mRNA (guanine-N(7))-methyltransferase

Reaction: S-adenosyl-L-homocysteine + N(7)-methyl-GDP = GDP + (S)-S-adenosyl-L-methionine
Mass and charge balanced.
Compounds:
- S-adenosyl-L-homocysteine (MNXM1102167; chebi:57856), C14H20N6O5S, charge 0, SMILES NC1=NC=NC2=C1N=CN2[C@@H]1O[C@H](CSCC[C@H]([NH3+])C(=O)[O-])[C@@H](O)[C@H]1O
- N(7)-methyl-GDP (MNXM3884; chebi:63714), C11H15N5O11P2, charge -2, SMILES C[N+]1=CN([C@@H]2O[C@H](COP(=O)([O-])OP(=O)([O-])[O-])[C@@H](O)[C@H]2O)C2=C1C(=O)NC(N)=N2
- GDP (MNXM1103285; chebi:58189), C10H12N5O11P2, charge -3, SMILES NC1=NC2=C(N=CN2[C@@H]2O[C@H](COP(=O)([O-])OP(=O)([O-])[O-])[C@@H](O)[C@H]2O)C(=O)N1
- (S)-S-adenosyl-L-methionine (MNXM1363766; chebi:142094), C15H23N6O5S, charge 1, SMILES C[S@@+](CC[C@H]([NH3+])C(=O)[O-])C[C@H]1O[C@@H](N2C=NC3=C2N=CN=C3N)[C@H](O)[C@@H]1O
EC numbers: 2.1.1.56 (mRNA (guanine-N(7))-methyltransferase)

The same reaction in each source database:
- SABIO-RK 15376: S-Adenosyl-L-methionine + GDP = S-Adenosyl-L-homocysteine + m7GDP
